Relations of Homo sapiens ELK4 in Comparative Toxicogenomics Database, through Pathway Commons
This database curates links between chemicals and genes. Its gene-to-gene pairs are inferred by rule, often only because both genes are linked to the same chemical, so the cited papers may not show a direct effect.

ELK4 has its expression controlled by NOG [PMID 27188386].
ELK4 is affected by 17beta-estradiol [PMID 23019147]; 17beta-hydroxy-17-methylestra-4,9,11-trien-3-one [PMID 21440447]; 17beta-hydroxy-5alpha-androstan-3-one [PMID 29581250]; Arsenic [PMID 35072517]; Arsenic Trioxide [PMID 26046465]; CGP 52608 [PMID 28238834]; Copper [PMID 30911355]; Glyphosate [PMID 31295307]; Rosiglitazone [PMID 25596134]; all-trans-retinoic acid [PMID 21934132]; aristolochic acid A [PMID 33212167]; benzo[a]pyrene [PMID 27901495]; benzo[a]pyrene diol epoxide I [PMID 26238291]; bisphenol A [PMID 31601247]; cadmium atom [PMID 35301059]; cadmium dichloride [PMID 25596134]; chelator [PMID 30911355]; chloroacetaldehyde [PMID 25596134]; cidofovir anhydrous [PMID 25596134]; cisplatin [PMID 25596134, 27594783]; clodronic acid [PMID 25596134]; crotonaldehyde [PMID 20471460]; cyclosporin A [PMID 25562108]; dapsone [PMID 21440447]; dioxygen [PMID 25596134].
ELK4 is affected by dorsomorphin [PMID 27188386]; doxorubicin [PMID 29803840]; ethyl methanesulfonate [PMID 23649840]; fenofibrate [PMID 25596134]; folic acid [PMID 21867686, 25629700]; formaldehyde [PMID 23649840]; fulvestrant [PMID 31601247]; geraniol [PMID 27683099]; ibuprofen [PMID 25596134]; ifosfamide [PMID 25596134]; iron dichloride [PMID 35984750]; metformin [PMID 25596134]; methyl methanesulfonate [PMID 23649840]; methylmercury chloride [PMID 28001369]; nickel atom [PMID 24768652, 25583101]; phenylmercury acetate [PMID 26272509, 27188386]; quercetin [PMID 21632981]; silicon dioxide [PMID 25351596]; sunitinib [PMID 31533062]; trichostatin A [PMID 24935251]; urethane [PMID 28818685]; valproic acid [PMID 23179753, 24383497, 24935251, 25192806, 26272509, 27188386].
ELK4 is in a complex with RORA.